L1TD1 (LINE-1 type transposase domain containing 1)
Signalling relations curated in SPIKE. Organism: Homo sapiens.

Interacts with: ZNF512B (Y2H) [PMID 15231748]